# Rv3480c (Putative diacyglycerol O-acyltransferase Rv3480c, P9WKA7), Mycobacterium tuberculosis H37Rv

Lipid metabolism enzyme curated in SwissLipids (SLP:000001153). Curated reactions: 2.

1. hexadecan-1-ol + hexadecanoyl-CoA => hexadecyl hexadecanoate + CoA (RHEA:38168)
2. di-(9Z)-octadecenoylglycerol + (9Z)-octadecenoyl-CoA => CoA + 1,2,3-tri-(9Z-octadecenoyl)-sn-glycerol (RHEA:45781)